EC 4.2.1.107: 3alpha,7alpha,12alpha-trihydroxy-5beta-cholest-24-enoyl-CoA hydratase

Reaction catalysed:
- (24R,25R)-3alpha,7alpha,12alpha,24-tetrahydroxy-5beta-cholestan-26-oyl-CoA = (24E)-3alpha,7alpha,12alpha-trihydroxy-5beta-cholest-24-en-26-oyl-CoA + H2O
Other names: D-3-hydroxyacyl-CoA dehydratase
Comments:
- Forms part of the rat peroxisomal multifunctional enzyme perMFE-2, which also exhibits a dehydrogenase activity.
- Involved in the beta-oxidation of the cholesterol side chain in the cholic-acid biosynthesis pathway.
Class: Lyases (EC 4.-.-.-) > Carbon-oxygen lyases (EC 4.2.-.-) > Hydro-lyases (EC 4.2.1.-)
Rhea reactions: (24R,25R)-3alpha,7alpha,12alpha,24-tetrahydroxy-5beta-cholestan-26-oyl-CoA = (24E)-3alpha,7alpha,12alpha-trihydroxy-5beta-cholest-24-en-26-oyl-CoA + H2O (RHEA:18933)
Pathways recorded on its proteins:
- Lipid metabolism; fatty acid beta-oxidation (3)

Swiss-Prot proteins (3 in 3 organisms):
- Homo sapiens (Human): HSD17B4 (P51659)
- Mus musculus (Mouse): Hsd17b4 (P51660)
- Rattus norvegicus (Rat): Hsd17b4 (P97852)
